Equation: a monoacylglycerol + ATP = a monoacyl-sn-glycero-3-phosphate + ADP + H(+)
Left side:
- a monoacylglycerol [monoacylglycerol]: CHEBI:17408; formula C4H7O4R, charge 0; SMILES *OCC(CO*)O*
- ATP [ATP(4−)]: CHEBI:30616; formula C10H12N5O13P3, charge -4; SMILES Nc1ncnc2c1ncn2[C@@H]1O[C@H](COP(=O)([O-])OP(=O)([O-])OP(=O)([O-])[O-])[C@@H](O)[C@H]1O
Right side:
- a monoacyl-sn-glycero-3-phosphate [monoacyl-sn-glycerol 3-phosphate(2−)]: CHEBI:77589; formula C4H6O7PR, charge -2; SMILES *OC[C@H](COP(=O)([O-])[O-])O*
- ADP [ADP(3−)]: CHEBI:456216; formula C10H12N5O10P2, charge -3; SMILES Nc1ncnc2c1ncn2[C@@H]1O[C@H](COP(=O)([O-])OP(=O)([O-])[O-])[C@@H](O)[C@H]1O
- H(+) [hydron]: CHEBI:15378; formula H, charge 1; SMILES [H+]
Reaction SMILES (left to right): *OCC(CO*)O*.NC1=NC=NC2=C1N=CN2[C@@H]1O[C@H](COP(=O)([O-])OP(=O)([O-])OP(=O)([O-])[O-])[C@@H](O)[C@H]1O>>*OC[C@H](COP(=O)([O-])[O-])O*.NC1=NC=NC2=C1N=CN2[C@@H]1O[C@H](COP(=O)([O-])OP(=O)([O-])[O-])[C@@H](O)[C@H]1O.[H+]
Status: approved, chemically balanced.
General form of 2 reaction(s):
- a 1-acyl-sn-glycerol + ATP = a 1-acyl-sn-glycero-3-phosphate + ADP + H(+) (RHEA:33747)
- a 2-acylglycerol + ATP = a 2-acyl-sn-glycerol 3-phosphate + ADP + H(+) (RHEA:39847)

Enzymes curated in Swiss-Prot (5 proteins, 5 organisms):
- Homo sapiens (Human): AGK (Q53H12; physiological direction left-to-right; experimental; PMID:15939762)
- Mus musculus (Mouse): Agk (Q9ESW4; physiological direction left-to-right; experimental; PMID:15252046)
- Danio rerio (Zebrafish) (Brachydanio rerio): agk (Q7ZW00; physiological direction left-to-right; by similarity)
- Pongo abelii (Sumatran orangutan) (Pongo pygmaeus abelii): AGK (Q5RED7; physiological direction left-to-right; by similarity)
- Xenopus laevis (African clawed frog): agk (Q7ZYJ3; physiological direction left-to-right; by similarity)

Literature: PMID:14342303, PMID:14486486, PMID:15252046

Enzyme classification: EC 2.7.1.94, acylglycerol kinase
Gene Ontology function: GO:0047620 acylglycerol kinase activity
Cross-references: MetaCyc ACYLGLYCEROL-KINASE-RXN; KEGG R03754
Rhea entry RHEA:19293.
